NEUROD2
Type: protein
Organism: Homo sapiens
Identifier: Q15784
Protein name: Neurogenic differentiation factor 2

Curated causal relations that act on it:
- NEUROG1 (Neurogenin-1) increases the expression of NEUROD2 by transcriptional regulation.
  Evidence (PMID 10814830; Mus musculus, P-19 cell): Based on these results, we concluded that the transactivation of the NDRF gene by ngn1 is mediated through the E4 box, suggesting that the E4 box and its binding bHLH protein(s) may play an important role in the transcriptional regulation of the NDRF gene.